Pathway figure: Ginkgo biloba extract alleviates CCl4-induced acute liver injury by regulating PI3K/AKT signaling pathway
Paper: Ginkgo biloba extract alleviates CCl4-induced acute liver injury by regulating PI3K/AKT signaling pathway. Xinyi Pu, et al. Heliyon. 2024 Feb 29;10(4). PMC10881365, F7
Candidate Homo sapiens genes, from OCR of the figure and alias matching: PIK3CA, PIK3CB, PIK3CD, PIK3CG, PIK3R3, PIK3R4, PIK3R5, PIK3R6, PIK3R1, PIK3R2, PTEN, PDK1, PDPK1, AKT1, AKT2, AKT3

Caption: Schematic diagram of the regulation of PI3K-AKT signaling pathwayPI3K: Phosphatidylinositide 3-kinases; PIP2: Phosphatidylinositol diphosphate; PIP3: Phosphatidylinositol triphosphate; AKT: Protein kinase B; PTEN: Protein Tyrosine Phosphatase; RTK: Receptor tyrosine kinase
